Relations of Homo sapiens OR10H2 in Comparative Toxicogenomics Database, through Pathway Commons

OR10H2 is affected by Resveratrol [PMID 23557933]; benzo[a]pyrene [PMID 27901495]; crocidolite asbestos [PMID 17331233].